Schematic layout of showing fluoxetine inhibits NLRP3 inflammasome activation via ROS- RNA-dependent protein kinase-NLRP3 signaling pathway in depression
Fluoxetine Inhibits NLRP3 Inflammasome Activation: Implication in Depression. Ren-Hong Du, et al. Int J Neuropsychopharmacol. 2016 Sep;19(9):pyw037. PMC5043644, Figure 6

Schematic layout of showing fluoxetine inhibits NLRP3 inflammasome activation via ROS- RNA-dependent protein kinase-NLRP3 signaling pathway in depression. Fluoxetine decreases the level of ROS, which attenuates PKR phosphorylation and the interaction of PKR with NLRP3, and subsequently inhibits the NLRP3 inflammasome activation.

Automatic matches of the figure's words to Homo sapiens gene names (unchecked): EIF2AK2, IL1B, NLRP3
